# Citrate cycle, second carbon oxidation 2
KEGG network element N01617, Homo sapiens
Type: Reference

Definition
SucCoA -- SUCL >> SDH >> FH >> MDH1/2 -> OA

Steps
Step 1: SucCoA (Succinyl-CoA) is converted or moved to OA (Oxaloacetate) by SUCL (SUCLG1+(SUCLG2, SUCLA2)), then SDH (SDHA+SDHB+SDHC+SDHD), then FH, then MDH1/2 (MDH1, MDH2).

Metabolites
* Succinyl-CoA (C00091)
* Oxaloacetate (C00036)

Genes
* SUCLG1; succinate-CoA ligase GDP/ADP-forming subunit alpha (GeneID 8802)
* SUCLG2; succinate-CoA ligase GDP-forming subunit beta (GeneID 8801)
* SUCLA2; succinate-CoA ligase ADP-forming subunit beta (GeneID 8803)
* SDHA; succinate dehydrogenase complex flavoprotein subunit A (GeneID 6389)
* SDHB; succinate dehydrogenase complex iron sulfur subunit B (GeneID 6390)
* SDHC; succinate dehydrogenase complex subunit C (GeneID 6391)
* SDHD; succinate dehydrogenase complex subunit D (GeneID 6392)
* FH; fumarate hydratase (GeneID 2271)
* MDH1; malate dehydrogenase 1 (GeneID 4190)
* MDH2; malate dehydrogenase 2 (GeneID 4191)

Network maps
* Citrate cycle and pyruvate metabolism (nt06031)

Pathways
* Citrate cycle (TCA cycle) (hsa00020)
